Respiratory chain complex I (incomplete intermediate), mitochondrial

Organism: Homo sapiens

Subunits
NADH dehydrogenase [ubiquinone] 1 alpha subcomplex subunit 10, mitochondrial (NDUFA10, UniProt O95299). Accessory subunit of the mitochondrial membrane respiratory chain NADH dehydrogenase (Complex I), that is believed not to be involved in catalysis. Complex I functions in the transfer of electrons from NADH to the respiratory chain. The immediate electron acceptor for the enzyme is believed to be ubiquinone
NADH dehydrogenase [ubiquinone] 1 alpha subcomplex subunit 9, mitochondrial (NDUFA9, UniProt Q16795). Accessory subunit of the mitochondrial membrane respiratory chain NADH dehydrogenase (Complex I), that is believed not to be involved in catalysis. Complex I functions in the transfer of electrons from NADH to the respiratory chain. The immediate electron acceptor for the enzyme is believed to be ubiquinone
NADH dehydrogenase [ubiquinone] 1 beta subcomplex subunit 8, mitochondrial (NDUFB8, UniProt O95169). Accessory subunit of the mitochondrial membrane respiratory chain NADH dehydrogenase (Complex I), that is believed not to be involved in catalysis. Complex I functions in the transfer of electrons from NADH to the respiratory chain. The immediate electron acceptor for the enzyme is believed to be ubiquinone
NADH-ubiquinone oxidoreductase 75 kDa subunit, mitochondrial (NDUFS1, UniProt P28331), EC 1.6.5.3; 1.6.99.3. Core subunit of the mitochondrial membrane respiratory chain NADH dehydrogenase (Complex I) that is believed to belong to the minimal assembly required for catalysis. Complex I functions in the transfer of electrons from NADH to the respiratory chain. The immediate electron acceptor for the enzyme is believed to be ubiquinone (By similarity). This is the largest subunit of complex I and it is a component of the iron-sulfur (IP) fragment of the enzyme. It may form part of the active site crevice where NADH is oxidized.
NADH dehydrogenase [ubiquinone] iron-sulfur protein 2, mitochondrial (NDUFS2, UniProt O75306), EC 1.6.5.3; 1.6.99.3. Core subunit of the mitochondrial membrane respiratory chain NADH dehydrogenase (Complex I) that is believed to belong to the minimal assembly required for catalysis. Complex I functions in the transfer of electrons from NADH to the respiratory chain. The immediate electron acceptor for the enzyme is believed to be ubiquinone (By similarity).
NADH dehydrogenase [ubiquinone] iron-sulfur protein 4, mitochondrial (NDUFS4, UniProt O43181). Accessory subunit of the mitochondrial membrane respiratory chain NADH dehydrogenase (Complex I), that is believed not to be involved in catalysis. Complex I functions in the transfer of electrons from NADH to the respiratory chain. The immediate electron acceptor for the enzyme is believed to be ubiquinone
NADH dehydrogenase [ubiquinone] iron-sulfur protein 6, mitochondrial (NDUFS6, UniProt O75380). Accessory subunit of the mitochondrial membrane respiratory chain NADH dehydrogenase (Complex I), that is believed not to be involved in catalysis. Complex I functions in the transfer of electrons from NADH to the respiratory chain. The immediate electron acceptor for the enzyme is believed to be ubiquinone
NADH dehydrogenase [ubiquinone] iron-sulfur protein 7, mitochondrial (NDUFS7, UniProt O75251), EC 1.6.5.3; 1.6.99.3. Core subunit of the mitochondrial membrane respiratory chain NADH dehydrogenase (Complex I) that is believed to belong to the minimal assembly required for catalysis. Complex I functions in the transfer of electrons from NADH to the respiratory chain. The immediate electron acceptor for the enzyme is believed to be ubiquinone (By similarity).
NADH dehydrogenase [ubiquinone] flavoprotein 1, mitochondrial (NDUFV1, UniProt P49821), EC 1.6.5.3; 1.6.99.3. Core subunit of the mitochondrial membrane respiratory chain NADH dehydrogenase (Complex I) that is believed to belong to the minimal assembly required for catalysis. Complex I functions in the transfer of electrons from NADH to the respiratory chain. The immediate electron acceptor for the enzyme is believed to be ubiquinone (By similarity).
NADH dehydrogenase [ubiquinone] flavoprotein 2, mitochondrial (NDUFV2, UniProt P19404), EC 1.6.5.3; 1.6.99.3. Core subunit of the mitochondrial membrane respiratory chain NADH dehydrogenase (Complex I) that is believed to belong to the minimal assembly required for catalysis. Complex I functions in the transfer of electrons from NADH to the respiratory chain. The immediate electron acceptor for the enzyme is believed to be ubiquinone (By similarity).
NADH dehydrogenase [ubiquinone] flavoprotein 3, mitochondrial (NDUFV3, UniProt P56181). Accessory subunit of the mitochondrial membrane respiratory chain NADH dehydrogenase (Complex I), that is believed not to be involved in catalysis. Complex I functions in the transfer of electrons from NADH to the respiratory chain. The immediate electron acceptor for the enzyme is believed to be ubiquinone